MNXR159066: Acetyl CoA C acyltransferase cis tetradec 5 enoyl CoA

Reaction: 3 oxo 7Z hexadecenyl CoA + CoA = Cis tetradec 5 enoyl CoATetradecenoyl CoA n C141d5CoA + acetyl-CoA
Not balanced or not checked.
Compounds:
- 3 oxo 7Z hexadecenyl CoA (MNXM1091890; biggM:3ohdd7coa)
- CoA (MNXM727276; chebi:57287), C21H32N7O16P3S, charge -4, SMILES CC(C)(COP(=O)([O-])OP(=O)([O-])OC[C@H]1O[C@@H](N2C=NC3=C2N=CN=C3N)[C@H](O)[C@@H]1OP(=O)([O-])[O-])[C@@H](O)C(=O)NCCC(=O)NCCS
- Cis tetradec 5 enoyl CoATetradecenoyl CoA n C141d5CoA (MNXM1094273; biggM:tded5coa)
- acetyl-CoA (MNXM1104266; chebi:57288), C23H34N7O17P3S, charge -4, SMILES CC(=O)SCCNC(=O)CCNC(=O)[C@H](O)C(C)(C)COP(=O)([O-])OP(=O)([O-])OC[C@H]1O[C@@H](N2C=NC3=C2N=CN=C3N)[C@H](O)[C@@H]1OP(=O)([O-])[O-]

The same reaction in each source database:
- BiGG KAT25 (Acetyl CoA C acyltransferase cis tetradec 5 enoyl CoA): Acetyl-CoA + Cis tetradec 5 enoyl CoATetradecenoyl CoA  n C141d5CoA = Coenzyme A + 3 oxo  7Z  hexadecenyl CoA
